Reaction: diphosphate (MNXM11) + AMP (MNXM728294) + 3,24-dioxocholest-4-en-26-oyl-CoA (MNXM8088) = ATP (MNXM3) + CoA (MNXM727276) + 3,24-dioxo-cholest-4-en-26-oate (MNXM9941)
Mass and charge balanced.
Compounds:
- diphosphate (MNXM11; chebi:33019), HO7P2, charge -3, SMILES [H]OP(=O)([O-])OP(=O)([O-])[O-]
- AMP (MNXM728294; chebi:456215), C10H12N5O7P, charge -2, SMILES NC1=NC=NC2=C1N=CN2[C@@H]1O[C@H](COP(=O)([O-])[O-])[C@@H](O)[C@H]1O
- 3,24-dioxocholest-4-en-26-oyl-CoA (MNXM8088; metacycM:CPD-13695), C48H70N7O19P3S, charge -4, SMILES CC(C(=O)CC[C@@H](C)[C@H]1CC[C@H]2[C@@H]3CCC4=CC(=O)CC[C@]4(C)[C@H]3CC[C@]12C)C(=O)SCCNC(=O)CCNC(=O)[C@H](O)C(C)(C)COP(=O)([O-])OP(=O)([O-])OC[C@H]1O[C@@H](N2C=NC3=C2N=CN=C3N)[C@H](O)[C@@H]1OP(=O)([O-])[O-]
- ATP (MNXM3; chebi:30616), C10H12N5O13P3, charge -4, SMILES NC1=NC=NC2=C1N=CN2[C@@H]1O[C@H](COP(=O)([O-])OP(=O)([O-])OP(=O)([O-])[O-])[C@@H](O)[C@H]1O
- CoA (MNXM727276; chebi:57287), C21H32N7O16P3S, charge -4, SMILES CC(C)(COP(=O)([O-])OP(=O)([O-])OC[C@H]1O[C@@H](N2C=NC3=C2N=CN=C3N)[C@H](O)[C@@H]1OP(=O)([O-])[O-])[C@@H](O)C(=O)NCCC(=O)NCCS
- 3,24-dioxo-cholest-4-en-26-oate (MNXM9941; metacycM:CPD-13801), C27H39O4, charge -1, SMILES CC(C(=O)[O-])C(=O)CC[C@@H](C)[C@H]1CC[C@H]2[C@@H]3CCC4=CC(=O)CC[C@]4(C)[C@H]3CC[C@]12C

The same reaction in each source database:
- MetaCyc: 3,24-dioxo-cholest-4-en-26-oate + ATP + coenzyme A => 3,24-dioxocholest-4-en-26-oyl-CoA + AMP + diphosphate
- ModelSEED: ATP + CoA + 3,24-dioxo-cholest-4-en-26-oate = PPi + AMP + H+ + 3,24-dioxocholest-4-en-26-oyl-CoA

Names: 3,24-dioxo-cholest-4-en-26-oate:CoA ligase; RXN-12780.c
EC numbers: 6.2.1; 6.2.1.-
Source identifiers: MetaCyc RXN-12780, ModelSEED rxn23176
MetaNetX MNXR117746
